Caption: Schematic diagram of the multi-scale model of the immune response to Mtb infection in the lung. (A) An overview of selected cell- and tissue-level ABM rules based on known immunological activities and interactions (Mr, resting macrophage; Mi, infected macrophage; Mci, chronically infected macrophage; Ma, activated macrophage; Tγ, pro-inflammatory IFN-γ producing T cell; Tc, cytotoxic T cell). Example rules are: (I) infection of a resting macrophage after phagocytosis of extracellular Mtb, (II) intracellular growth of Mtb within an infected macrophage, (III) cytotoxic T cell-mediated killing of an infected macrophage, (IV) activation of a macrophage as a result of interaction with IFN-γ producing T cells and TNF, (V) secretion of TNF (and chemokines) from an activated macrophage and diffusion in tissue, (VI) TNF interactions with a macrophage and induction of feedback mechanisms that control TNF-mediated cell responses. For a full description of all ABM rules (see Fallahi-Sichani et al., ). (B) An overview of TNF/TNFR binding and trafficking interactions and reactions and the NF-κB signal transduction cascade at the level of individual cell. TNF/TNFR-associated processes are modeled in both macrophages and T cells. (C) Detailed description of the regulation of the TNF-induced NF-κB signaling pathway and NF-κB-mediated responses [expression of chemokines (CHEM), TNF, inhibitors of apoptosis (IAP), and macrophage-activating molecules (ACT)] for an individual macrophage.
Paper: NF-κB Signaling Dynamics Play a Key Role in Infection Control in Tuberculosis. Mohammad Fallahi-Sichani, et al. Front Physiol. 2012;3:170. PMC3368390, Figure 1
Pathway figure: Multi-scale model of the immune response to Mtb infection in the lung
